Pathway figure: Role of Gpr161 in forelimb initiation, limb patterning and skeletal morphogenesis
Paper: The G protein-coupled receptor Gpr161 regulates forelimb formation, limb patterning and skeletal morphogenesis in a primary cilium-dependent manner. Sun-hee Hwang, et al. Development. 2018 Jan 1;145(1):dev154054. PMC5825871, F9
Candidate Homo sapiens genes, from OCR of the figure and alias matching: SHH, GPR161, FGF10, TBX5, GLI3, IHH, RUNX2, PTCH1, IH

Caption: Role of Gpr161 in forelimb initiation, limb patterning and skeletal morphogenesis. (A) Gpr161 determines Gli3R formation prior to Shh expression preventing premature signaling. Premature activation of the Shh pathway might prevent forelimb bud formation by regulating Fgf10 expression downstream of Tbx5. (B) Gpr161 prevents ectopic Shh expression and Shh-regulated limb patterning in a cilia-dependent manner. (C) In the absence of Gpr161, continued slow proliferation of periarticular/round (PA) chondrocytes is mediated by cilia-regulated pathway/s. Proliferative signals and mechanisms underlying Gpr161-mediated inhibition of proliferation are currently unknown. (D) During intramembranous bone formation, Gpr161 blocks a cilia-generated signaling pathway inhibiting osteoblastogenesis, possibly by functioning in calvarial mesenchymal progenitors that precede Runx2 expressing pre-osteoblasts. The cilia-gener­ated pathway could be premature Ihh/Shh signaling. Stages of osteoblast differentiation are based on previous literature ().
